Protein: Gabbr2 (gamma-aminobutyric acid type B receptor subunit 2)
Organism: Rattus norvegicus
Source: PhosphoSitePlus regulatory sites
Protein type: GPCR, family 3; Membrane protein, integral; Membrane protein, multi-pass; Receptor, GPCR
UniProt: O88871

Modified sites with a known effect (3):
- S783 phosphorylation: VTSVNQAsTSRLEGL | domain GBR2_CC | function: activity, induced; intracellular localization | process: signaling pathway regulation | note: regulates postendocytic sorting of GABA receptors; decreases attenuation of receptor activation; accumulating GABBR2 at presynaptic terminals;  promotes neuronal survival after ischemia | PMID 17224405; 20643948; 27498877
- S883 phosphorylation: DPIEDINsPEHIQRR | process: signaling pathway regulation | PMID 30411139
- S892 phosphorylation: EHIQRRLsLQLPILH | function: activity, induced; protein stabilization | PMID 11976702; 14707142
